assimilatory dimethylsulfide S-monooxygenase
Rhea reaction RHEA:57956

Enzyme classification: EC 1.14.13.245, assimilatory dimethylsulfide S-monooxygenase
Equation: dimethyl sulfoxide + NADH + O2 + H(+) = dimethyl sulfone + NAD(+) + H2O
Left side:
- dimethyl sulfoxide: CHEBI:28262; formula C2H6OS, charge 0; SMILES CS(C)=O
- NADH [NADH(2−)]: CHEBI:57945; formula C21H27N7O14P2, charge -2; SMILES NC(=O)C1=CN([C@@H]2O[C@H](COP(=O)([O-])OP(=O)([O-])OC[C@H]3O[C@@H](n4cnc5c(N)ncnc54)[C@H](O)[C@@H]3O)[C@@H](O)[C@H]2O)C=CC1
- O2 [dioxygen]: CHEBI:15379; formula O2, charge 0; SMILES O=O
- H(+) [hydron]: CHEBI:15378; formula H, charge 1; SMILES [H+]
Right side:
- dimethyl sulfone [sulfonyldimethane]: CHEBI:9349; formula C2H6O2S, charge 0; SMILES CS(C)(=O)=O
- NAD(+) [NAD(1−)]: CHEBI:57540; formula C21H26N7O14P2, charge -1; SMILES NC(=O)c1ccc[n+]([C@@H]2O[C@H](COP(=O)([O-])OP(=O)([O-])OC[C@H]3O[C@@H](n4cnc5c(N)ncnc54)[C@H](O)[C@@H]3O)[C@@H](O)[C@H]2O)c1
- H2O [water]: CHEBI:15377; formula H2O, charge 0; SMILES O
Reaction SMILES (left to right): CS(C)=O.NC(=O)C1=CN([C@@H]2O[C@H](COP(=O)([O-])OP(=O)([O-])OC[C@H]3O[C@@H](N4C=NC5=C4N=CN=C5N)[C@H](O)[C@@H]3O)[C@@H](O)[C@H]2O)C=CC1.O=O.[H+]>>CS(C)(=O)=O.NC(=O)C1=CC=C[N+]([C@@H]2O[C@H](COP(=O)([O-])OP(=O)([O-])OC[C@H]3O[C@@H](N4C=NC5=C4N=CN=C5N)[C@H](O)[C@@H]3O)[C@@H](O)[C@H]2O)=C1.[H]O[H]
Status: approved, chemically balanced.
Gene Ontology function: GO:0103001 dimethylsulfoxide oxygenase activity
Cross-references: MetaCyc RXN-9767

Literature: PMID:9345770, PMID:26300166
